Organism: Homo sapiens

Complexes listed under this subunit:
- [this subunit] x2 [PDB; PDB:5ioi, PDB:5ip4, PDB:5io9, PDB:6fnz, PDB:5in7]

Subunit: DCX